NrtR regulon
Rhodococcus opacus B4, RegPrecise 3

Biological process: NAD biosynthesis
Effector: Adenosine diphosphate ribose
Regulator family: NrtR
Regulator locus tag: ROP_15940
Regulog: NrtR - Nocardiaceae
Regulator type: Transcription factor
Regulation mode: repressor
Size: 3 genes in 1 operons
Method: comparative genomics reconstruction; positions are relative to the first gene's start codon

Regulated operons:
Operon pnuC-nadR-nrtR
  Sites: TTGTAGTCATATCGACTACAA at -64 (score 5.2); TTGTAGTCACTACGACTACAA at -30 (score 5.3)
  pnuC (ROP_15920): Ribosyl nicotinamide transporter, PnuC family
  nadR (ROP_15930): Nicotinamide-nucleotide adenylyltransferase, NadR family (EC 2.7.7.1) / Ribosylnicotinamide kinase (EC 2.7.1.22)
  nrtR (ROP_15940): Nudix-related transcriptional regulator NrtR
